Pathway figure: Highly simplified overview of various functions of the mitochondrion, adjusted to highlight the steps catalyzed by enzymes for which the respective encoding genes were studied in this work
Paper: Respiratory oxygen consumption in the seagrass Zostera marina varies on a diel basis and is partly affected by light. Lina M. Rasmusson, et al. Mar Biol. 2017;164(6):140. PMC5446554, F1
Possible Homo sapiens genes, matched automatically to the figure's text: GCSH, PDHB, COX5B, OGDH

Caption: Highly simplified overview of various functions of the mitochondrion, adjusted to highlight the steps catalyzed by enzymes for which the respective encoding genes were studied in this work. PDHA and PDHB, situated in the mitochondrial matrix, catalyze the conversion of pyruvate into acetyl CoA, which enters the TCA cycle. Therein IDH, OGDH, and MDH all have decarboxylative functions generating NADH and releasing CO2. Note the reverse arrow between malate and oxaloacetate (OAA), in the upper right corner of the figure, indicating the adverse function of MDH, whereby NADH is instead oxidised into NAD+ used in the photorespiratory conversion of glycine into serine. This process is linked to the glycine cleavage system (GCS), in which the GCSH protein plays a crucial role. In oxidative phosphorylation (lower right part of the figure), electrons are transferred from reductants to O2 along the mitochondrial electron transport chain, consisting of transport proteins I–V, producing ATP. COX5B is the terminal oxidase in this chain, so the activity of this enzyme greatly influences ATP production. AOX1A is the terminal oxidase of the alternative pathway, which may protect the chain from electron overflow; however, the alternative pathway also lowers the yield of the chain, since less ATP is produced
